Pathway: AMP biosynthesis via de novo pathway
Organism: Pseudomonas putida (strain GB-1)

Class: Purine metabolism

Sub-pathway: AMP from IMP
Step 1 of 2: Adenylosuccinate synthetase, gene purA (PputGB1_4941), UniProt B0KKZ0, EC 6.3.4.4
  IMP + L-aspartate + GTP = N(6)-(1,2-dicarboxyethyl)-AMP + GDP + phosphate + 2 H(+) [RHEA:15753]
  Cofactors: Mg(2+)
  Location: Cytoplasm
  Evidence for the pathway: by sequence model
